EC 3.1.1.93: mycophenolic acid acyl-glucuronide esterase (BRENDA)

Protein:
- Homo sapiens [Ito 2014]
- ABHD10 (Q9NUJ1); Homo sapiens [Iwamura 2012]

Substrates and products:
- mycophenolic acid O-acyl-glucuronide + H2O -> mycophenolic acid + D-glucuronate; Homo sapiens [Iwamura 2012]

Metals and ions:
- AgNO3 (inhibition); Homo sapiens [Ito 2014]
- CuCl2 (inhibition); Homo sapiens [Ito 2014]

Inhibitors (-):
- the recombinant enzyme is not inhibited by CoCl2, CaCl2, D-saccharic acid 1,4-lactone, and sodium fluoride; Homo sapiens [Iwamura 2012]
- 5,5'-dithiobis(2-nitrobenzoic acid) (the recombinant enzyme is completely inhibited at 1 mM); Homo sapiens [Iwamura 2012]
- AgNO3 (the recombinant enzyme is completely inhibited at 0.1 mM); Homo sapiens [Iwamura 2012]
- bis-4-nitrophenylphosphate (the recombinant enzyme shows about 20% residual activity at 1 mM); Homo sapiens [Iwamura 2012]
- bis-p-nitrophenylphosphate; Homo sapiens [Ito 2014]
- CdCl2 (the recombinant enzyme shows about 20% residual activity at 1 mM); Homo sapiens [Iwamura 2012]
- CuCl2 (the recombinant enzyme shows about 20% residual activity at 1 mM); Homo sapiens [Iwamura 2012]
- diisopropyl fluorophosphate (the recombinant enzyme shows about 63% residual activity at 1 mM); Homo sapiens [Iwamura 2012]
- Disulfiram; Homo sapiens [Ito 2014]
- Disulfiram (the recombinant enzyme shows about 23% residual activity at 1 mM); Homo sapiens [Iwamura 2012]
- DTNB; Homo sapiens [Ito 2014]
- eserine (the recombinant enzyme shows about 85% residual activity at 1 mM); Homo sapiens [Iwamura 2012]
- N-ethylmaleimide (the recombinant enzyme shows about 75% residual activity at 1 mM); Homo sapiens [Iwamura 2012]
- phenylmethylsulfonyl fluoride; Homo sapiens [Ito 2014]
- phenylmethylsulfonyl fluoride (the recombinant enzyme shows about 25% residual activity at 1 mM); Homo sapiens [Iwamura 2012]

KM:
- 0.1007 mM for mycophenolic acid O-acyl-glucuronide (recombinant enzyme, in 100 mM Tris-HCl (pH 7.4), at 37°C); Homo sapiens [Iwamura 2012]

Specific activity:
- 0.00017 µmol/min/mg (unpurified enzyme from cytosol, in 100 mM Tris-HCl (pH 7.4), at 37°C); Homo sapiens [Iwamura 2012]
- 0.00954 µmol/min/mg (after 55.1fold purification, in 100 mM Tris-HCl (pH 7.4), at 37°C); Homo sapiens [Iwamura 2012]
- 7400 µmol/min/mg (pH 7.4, 37°C); Homo sapiens [Ito 2014]

Function:
- metabolism (probenecid acyl glucuronide (PRAG) deglucuronidation catalyzed by ABHD10 suppressively regulates probenecid acyl glucuronide (PRAG) formation via multiple UGT enzymes in human liver); Homo sapiens [Ito 2014]

Localisation:
- cytosol; Homo sapiens [Iwamura 2012]
- microsome; Homo sapiens [Iwamura 2012]

Source tissue:
- liver; Homo sapiens [Iwamura 2012, Ito 2014]

Subunits:
- x * 28000, precursor protein, SDS-PAGE; Homo sapiens [Iwamura 2012]

Molecular weight:
- 28000 Da (x * 28000, precursor protein, SDS-PAGE); Homo sapiens [Iwamura 2012]

pH optimum:
- 7.4 (assay at); Homo sapiens [Ito 2014]

Temperature optimum:
- 37 °C (assay at); Homo sapiens [Ito 2014]

Cloning:
- expressed in Sf9 insect cells; Homo sapiens [Iwamura 2012]

Purification:
- ammonium sulfate precipitation, CM Sepharose column chromatography, Mono P column chromatography, and Superdex 200 gel filtration; Homo sapiens [Iwamura 2012]

Names used:
- ABHD10; Homo sapiens [Iwamura 2012, Ito 2014]

References:
[Iwamura 2012] Iwamura, A.; Fukami, T.; Higuchi, R.; Nakajima, M.; Yokoi, T. Human alpha/beta hydrolase domain containing 10 (ABHD10) is responsible enzyme for deglucuronidation of mycophenolic acid acyl-glucuronide in liver (2012), J. Biol. Chem., 287, 9240-9249.
[Ito 2014] Ito, Y.; Fukami, T.; Yokoi, T.; Nakajima, M. An Orphan esterase ABHD10 modulates probenecid acyl glucuronidation in human liver (2014), Drug Metab. Dispos., 42, 2109-2116.